EC 3.1.4.57: phosphoribosyl 1,2-cyclic phosphate 1,2-diphosphodiesterase

Reaction catalysed:
- alpha-D-ribose 1,2-cyclic phosphate 5-phosphate + H2O = D-ribose 2,5-bisphosphate + H(+)
- D-ribose 2,5-bisphosphate + H2O = D-ribose 5-phosphate + phosphate
Other names: cyclic phosphate dihydrolase
Comments:
- The enzyme, characterized from the bacterium Eggerthella lenta, is involed in degradation of methylphosphonate.
Class: Hydrolases (EC 3.-.-.-) > Acting on ester bonds (EC 3.1.-.-) > Phosphoric diester hydrolases (EC 3.1.4.-)
Rhea reactions: alpha-D-ribose 1,2-cyclic phosphate 5-phosphate + H2O = D-ribose 2,5-bisphosphate + H(+) (RHEA:41612); D-ribose 2,5-bisphosphate + H2O = D-ribose 5-phosphate + phosphate (RHEA:41616)
Cofactors recorded on its proteins: Mn(2+) (1)

Swiss-Prot proteins (1 in 1 organisms):
- Eggerthella lenta (strain ATCC 25559 / DSM 2243 / CCUG 17323 / JCM 9979 / KCTC 3265 / NCTC 11813 / VPI 0255 / 1899 B) (Eubacterium lentum): phnPP (C8WJZ5)
